Ortholog: phosphate acyltransferase
KEGG ortholog K03621
Symbol: plsX
EC: 2.3.1.274

Reactions catalysed
Acyl-[acyl-carrier protein] + Orthophosphate <=> Acyl phosphate + Acyl-carrier protein (R12240)

Pathways
Glycerolipid metabolism (map00561)
Metabolic pathways (map01100)
Biosynthesis of secondary metabolites (map01110)

Functional classification
KEGG Orthology (KO) > Brite Hierarchies > Protein families: metabolism > Lipid biosynthesis proteins
Enzymes > 2. Transferases > 2.3  Acyltransferases > 2.3.1  Transferring groups other than aminoacyl groups > 2.3.1.274  phosphate acyltransferase
Lipid biosynthesis proteins > Phospholipid acyltransferase > GPAT

Genes in model organisms
Escherichia coli K-12 MG1655: plsX
Bacillus subtilis subsp. subtilis 168: plsX
Pseudomonas aeruginosa PAO1: plsX
Synechocystis sp. PCC 6803: plsX

Cross-references
COG: COG0416
GO: 0043811

References
Yoshimura M et al. Involvement of the YneS/YgiH and PlsX proteins in phospholipid biosynthesis in both Bacillus subtilis and Escherichia coli. BMC Microbiol 7:69 (2007) doi:10.1186/1471-2180-7-69
